MNXR175419: DTDPRHAMSYNTHMULTI-RXN.c

Reaction: NADH + dTDP-4-dehydro-6-deoxy-alpha-D-glucose + H(+) = dTDP-beta-L-rhamnose + NAD(+)
Mass and charge balanced.

The same reaction in each source database:
- ModelSEED rxn19644 (DTDPRHAMSYNTHMULTI-RXN.c): NADH + H+ + dTDP-4-oxo-6-deoxy-D-glucose = NAD + dTDP-rhamnose
